Pathway figure: PRMT3 promotes tumor immune evasion through coordinated metabolic and innate immune regulatory pathways
Paper: PRMT3 in cancer: arginine methylation as a driver of tumor metabolism, immune evasion, and therapeutic resistance. Hui Jin, et al. Front Immunol. 2026 May 01;17(NA). PMC13176301, F5
Possible Homo sapiens genes, matched automatically to the figure's text: PRMT3, CGAS, IRF3, TBK1

Caption: PRMT3 promotes tumor immune evasion through coordinated metabolic and innate immune regulatory pathways. PRMT3-driven activation of PDHK1 enhances glycolysis and induces PD-L1 expression, suppressing CD8+ T-cell activity. In addition, PRMT3-mediated methylation of HSP60 inhibits mitochondrial DNA release and prevents activation of the cGAS–STING pathway. These mechanisms collectively create an immunosuppressive tumor microenvironment that facilitates tumor immune escape
